Candidate Homo sapiens genes, from OCR of the figure and alias matching: TCFL5, FRZB

Caption: Biosynthetic pathway for steroidal alkaloids in Veratrum plants as elucidated by Kaneko et al. in V. grandiflorum. a The nitrogen source for Veratrum alkaloids is likely l-arginine (). b Based on the observation that solanidine accumulates in etiolated plants and is then rapidly turned into Veratrum alkaloids featuring a C-nor-D-homosteroidal skeleton upon illumination, , ) hypothesized that this conversion is light and energy dependent. c Isolation of procevine suggests attack of the nitrogen atom on a suitable leaving group on C-18 precedes ring rearrangement in the formation of cevanine type alkaloids (, ). d Cyclopamine was found to be an intermediate compound from which veratramine and jervine can be formed (, )
Paper: Medicinal history of North American Veratrum. Christopher M. Chandler, et al. Phytochem Rev. ;13(3):671-694. PMC4217314, F3
Pathway figure: Biosynthetic pathway for steroidal alkaloids in Veratrum plants as elucidated by Kaneko et al
